EC 3.2.1.21: beta-glucosidase (BRENDA) (part 10 of 32)
Reaction: Hydrolysis of terminal, non-reducing beta-D-glucosyl residues with release of beta-D-glucose

Protein in Phanerodontia chrysosporium: Q8TGC6 (white-rot fungus) [Kawai 2003]; BGL1B (Q25BW4), BGL1A (Q25BW5) (BGL1B (Q25BW4): isozyme BGL1B; gene bgl1B, isozyme BGL1B; BGL1A (Q25BW5): isozyme BGL1A; gene bgl1A, isozyme BGL1A) [Tsukada 2006, Tsukada 2008]; BGL1A (Q25BW5) (isozyme BGL1A; isozymes BGL1A and BGL1B) [Nijikken 2007]; studied in [Shrestha 2015]
Reaction and mechanism in Phanerodontia chrysosporium: celloheptaose + 6 H2O = 7 beta-D-glucose (the putative acid/base catalyst is Glu170) [Tsukada 2008]
Natural substrates and products in Phanerodontia chrysosporium: cellobiose + H2O -> 2 beta-D-glucose [Tsukada 2006, Tsukada 2008, Nijikken 2007]; D-cellobiono-1,5-lactone + H2O -> D-glucose + D-glucono-1,5-lactone [Nijikken 2007]
Substrates and products in Phanerodontia chrysosporium: cellobiose + H2O -> 2 beta-D-glucose [Kawai 2003]; p-nitrophenyl-beta-D-glucopyranoside + H2O -> p-nitrophenol + beta-D-glucose [Kawai 2003]; 4-nitrophenyl beta-D-galactopyranoside + H2O -> 4-nitrophenol + beta-D-galactose [Tsukada 2006]; 4-nitrophenyl beta-D-glucopyranoside + H2O -> 4-nitrophenol + beta-D-glucose [Tsukada 2006]; 4-nitrophenyl beta-D-xylopyranoside + H2O -> 4-nitrophenol + beta-D-xylose (low activity) [Tsukada 2006]; substrate specificity of isozyme BGL1A, overview [Tsukada 2006]; substrate specificity of isozyme BGL1B, no activity with 4-nitrophenyl-beta-D-xylopyranoside, overview [Tsukada 2006]; cellobiose + H2O -> 2 beta-D-glucose (substrate of isozyme BGL1B, but not of isozyme BGL1A) [Nijikken 2007]; D-cellobiono-1,5-lactone + H2O -> D-glucose + D-glucono-1,5-lactone (substrate of isozyme BGL1B, but not of isozyme BGL1A) [Nijikken 2007]; exo-type glycoside hydrolase that cleaves beta-glucosidic bonds from the non-reducing ends of their substrates [Nijikken 2007]; 4-nitrophenyl beta-D-glucopyranoside + H2O -> 4-nitrophenol + D-glucopyranose [Shrestha 2015]
Inhibitors (-) in Phanerodontia chrysosporium: delta-gluconolactone [Kawai 2003]
Ki in Phanerodontia chrysosporium: 2.2 mM for delta-gluconolactone (hydrolysis of p-nitrophenyl-beta-D-glucopyranoside) [Kawai 2003]
KM in Phanerodontia chrysosporium: 0.12 mM for p-nitrophenyl-beta-D-glucose (wild-type BGL) [Kawai 2003]; 0.2 mM for p-nitrophenyl-beta-D-glucose (recombinant BGL) [Kawai 2003]; 4.06 mM for cellobiose (wild-type BGL) [Kawai 2003]; 5.05 mM for cellobiose (recombinant BGL) [Kawai 2003]; 0.229 mM for 4-nitrophenyl-beta-D-glucopyranoside (pH 6.5, 30°C, recombinant His-tagged isozyme BGL1A) [Tsukada 2006]; 0.619 mM for 4-nitrophenyl-beta-D-glucopyranoside (pH 6.5, 30°C, recombinant His-tagged isozyme BGL1A) [Tsukada 2006]; 0.752 mM for 4-nitrophenyl-beta-D-xylopyranoside (pH 6.5, 30°C, recombinant His-tagged isozyme BGL1A) [Tsukada 2006]; 4.02 mM for 4-nitrophenyl-beta-D-galactopyranoside (pH 6.5, 30°C, recombinant His-tagged isozyme BGL1A) [Tsukada 2006]; 6.8 mM for cellobiose (pH 6.5, 30°C, recombinant His-tagged isozyme BGL1A) [Tsukada 2006]; 10.2 mM for 4-nitrophenyl-beta-D-galactopyranoside (pH 6.5, 30°C, recombinant His-tagged isozyme BGL1A) [Tsukada 2006]; 6.8 mM for cellobiose (pH 6.5, wild-type isozyme BGL1A) [Tsukada 2008]; 9.22 mM for cellobiose (pH 6.5, mutant M177L) [Tsukada 2008]; 13.3 mM for cellobiose (pH 6.5, mutant V173C) [Tsukada 2008]; 21 mM for cellobiose (pH 6.5, mutant H231D) [Tsukada 2008]; 46.5 mM for cellobiose (pH 6.5, mutant K253A) [Tsukada 2008]; 114 mM for cellobiose (pH 6.5, mutant D229N) [Tsukada 2008]
kcat in Phanerodontia chrysosporium: 27.5 s-1 for cellobiose (wild-type BGL) [Kawai 2003]; 29.8 s-1 for cellobiose (recombinant BGL) [Kawai 2003]; 96.2 s-1 for p-nitrophenyl-beta-D-glucose (wild-type BGL) [Kawai 2003]; 103.1 s-1 for p-nitrophenyl-beta-D-glucose (recombinant BGL) [Kawai 2003]; 0.04-1.97 s-1 for 4-nitrophenyl-beta-D-glucopyranoside (pH 6.5, 30°C, recombinant His-tagged isozyme BGL1A) [Tsukada 2006]; 0.04-1.97 s-1 for 4-nitrophenyl-beta-D-galactopyranoside (pH 6.5, 30°C, recombinant His-tagged isozyme BGL1A) [Tsukada 2006]; 0.384 s-1 for 4-nitrophenyl-beta-D-xylopyranoside (pH 6.5, 30°C, recombinant His-tagged isozyme BGL1A) [Tsukada 2006]; 0.9 s-1 for 4-nitrophenyl-beta-D-galactopyranoside (pH 6.5, 30°C, recombinant His-tagged isozyme BGL1A) [Tsukada 2006]; 9.15 s-1 for 4-nitrophenyl-beta-D-galactopyranoside (pH 6.5, 30°C, recombinant His-tagged isozyme BGL1A) [Tsukada 2006]; 9.35 s-1 for 4-nitrophenyl-beta-D-glucopyranoside (pH 6.5, 30°C, recombinant His-tagged isozyme BGL1A) [Tsukada 2006]; 20.8 s-1 for 4-nitrophenyl-beta-D-glucopyranoside (pH 6.5, 30°C, recombinant His-tagged isozyme BGL1A) [Tsukada 2006]; 67.6 s-1 for 4-nitrophenyl-beta-D-galactopyranoside (pH 6.5, 30°C, recombinant His-tagged isozyme BGL1A) [Tsukada 2006]; 2.53 s-1 for cellobiose (pH 6.5, mutant M177L) [Tsukada 2008]; 3.23 s-1 for cellobiose (pH 6.5, mutant D229N) [Tsukada 2008]; 3.94 s-1 for cellobiose (pH 6.5, mutant H231D) [Tsukada 2008]; 4.35 s-1 for cellobiose (pH 6.5, mutant V173C) [Tsukada 2008]; 4.47 s-1 for cellobiose (pH 6.5, mutant K253A) [Tsukada 2008]; 181 s-1 for cellobiose (pH 6.5, wild-type isozyme BGL1A) [Tsukada 2008]
Specific activity in Phanerodontia chrysosporium: 24 µmol/min/mg (37°C, pH 5.0, release of 4-nitrophenol from 4-nitrophenyl beta-D-glucopyranoside, activity in crude-cell-free fungal extracts collected from fungal cultures on Miscanthus cell walls after 8 weeks) [Shrestha 2015]; 32 µmol/min/mg (37°C, pH 5.0, release of 4-nitrophenol from 4-nitrophenyl beta-D-glucopyranoside, activity in crude-cell-free fungal extracts collected from fungal cultures on Miscanthus cell walls after 4 weeks) [Shrestha 2015]; 45 µmol/min/mg (37°C, pH 5.0, release of 4-nitrophenol from 4-nitrophenyl beta-D-glucopyranoside, activity in crude-cell-free fungal extracts collected from fungal cultures on Miscanthus cell walls after 2 weeks) [Shrestha 2015]; 95 µmol/min/mg (37°C, pH 5.0, release of 4-nitrophenol from 4-nitrophenyl beta-D-glucopyranoside, activity in crude-cell-free fungal extracts collected from fungal cultures on Miscanthus cell walls after 1 week) [Shrestha 2015]
Localisation in Phanerodontia chrysosporium: extracellular [Shrestha 2015]
Variants in Phanerodontia chrysosporium: D229N (site-directed mutagenesis, mutation of the isozyme BGL1A residue from subsite +1 to the correspondent residue of isozyme BGL1B, the mutant shows decreased catalytic efficiency compared to the wild-type BGL1A) [Tsukada 2008]; D229N/K253A (site-directed mutagenesis, mutation of the isozyme BGL1A residues from subsite +1 to the correspondent residues of isozyme BGL1B, the double mutant has a hydrolytic activity at neutral pH that is restored to that of the wild-type enzyme) [Tsukada 2008]; H231D (site-directed mutagenesis, mutation of the isozyme BGL1A residue from subsite +1 to the correspondent residue of isozyme BGL1B, the mutant shows decreased catalytic efficiency compared to the wild-type BGL1A) [Tsukada 2008]; K253A (site-directed mutagenesis, mutation of the isozyme BGL1A residue from subsite +1 to the correspondent residue of isozyme BGL1B, the mutant shows decreased catalytic efficiency compared to the wild-type BGL1A) [Tsukada 2008]; M177L (site-directed mutagenesis, mutation of the isozyme BGL1A residue from subsite +1 to the correspondent residue of isozyme BGL1B, the mutant shows catalytic efficiency similar to the wild-type BGL1A) [Tsukada 2008]; V173C (site-directed mutagenesis, mutation of the isozyme BGL1A residue from subsite +1 to the correspondent residue of isozyme BGL1B, the mutant shows catalytic efficiency similar to the wild-type BGL1A) [Tsukada 2008]
Subunits in Phanerodontia chrysosporium: x * 116000, SDS-PAGE, wild-type BGL [Kawai 2003]; x * 133000, SDS-PAGE, recombinant BGL [Kawai 2003]; x * 53000, recombinant His-tagged isozyme BGL1A, SDS-PAGE [Tsukada 2006]; x * 60000, recombinant His-tagged isozyme BGL1B, SDS-PAGE [Tsukada 2006]; molecular modeling and amino acid sequence analysis of isozyme BGL1A, residues V173, M177, D229, H231, K253 are involved in formation of subsite +1 responsible for substrate recognition, overview [Tsukada 2008]; monomer (1 * 53000, recombinant isozyme BGL1A, SDS-PAGE) [Nijikken 2007]; determination and analysis of the subsite -1, i.e. glycone site, of isozyme BGL1A, overview, the loop region covering on the (beta/alpha)8 barrel is significantly deviated forming a unique subsite +1, i.e. aglycone site, of BGL1A [Nijikken 2007]
Molecular weight in Phanerodontia chrysosporium: 116000 Da (x * 116000, SDS-PAGE, wild-type BGL) [Kawai 2003]; 133000 Da (x * 133000, SDS-PAGE, recombinant BGL) [Kawai 2003]; 53000 Da (x * 53000, recombinant His-tagged isozyme BGL1A, SDS-PAGE) [Tsukada 2006]; 60000 Da (x * 60000, recombinant His-tagged isozyme BGL1B, SDS-PAGE) [Tsukada 2006]; 46000 Da (recombinant isozyme BGL1A, gel filtration) [Nijikken 2007]; 53000 Da (1 * 53000, recombinant isozyme BGL1A, SDS-PAGE) [Nijikken 2007]
pH optimum in Phanerodontia chrysosporium: 6.5 (assay at) [Tsukada 2006]; 5.5 (mutant D229N) [Tsukada 2008]; 6 (mutants V173C and D229N/K253A) [Tsukada 2008]; 6.5 (wild-type BGL1A, and mutants M177L, H231D, and K253A) [Tsukada 2008]; 5 (assay at) [Shrestha 2015]
pH range in Phanerodontia chrysosporium: 4.5-8 (pH-profile of wild-type and mutant isozymes BGL1A, overview) [Tsukada 2008]; 4.5-8 (pH-profile of wild-type isozyme BGL1B, overview) [Tsukada 2008]
Temperature optimum in Phanerodontia chrysosporium: 30 °C (assay at) [Tsukada 2006]; 37 °C (assay at) [Shrestha 2015]
Crystal structure in Phanerodontia chrysosporium: isozyme BGL1A in substrate-free and gluconolactone complexed forms, sitting-drop vapor diffusion method at 25 °C, using a mixture of 0.001 ml of protein solution containing 10 mg/ml protein in 20 mM TrisHCl, pH 7.5, 150 mM NaCl, with or without 10 mM D-glucono-1,5-lactone, and 0.001 ml of a reservoir solution containing 12% isopropanol, 15% PEG 6000 and 0.1M sodium citrate, pH 5.8, the cryoprotectant solution contains 20% MPD, 15% PEG 6000 and 0.1M sodium citrate, pH 5.8, X-ray diffraction structure determination and analysis at 1.5-1.9 A resolution, modeling [Nijikken 2007]
Cloning in Phanerodontia chrysosporium: expression in Pichia pastoris [Kawai 2003]; isozyme BGL1A, DNA and amino acid sequence determination and analysis, transcription analysis, expression of C-terminally His-tagged enzyme in Escherichia coli [Tsukada 2006]; isozyme BGL1B, DNA and amino acid sequence determination and analysis, transcription analysis, expression of C-terminally His-tagged enzyme in Escherichia coli [Tsukada 2006]; expression of His-tagged isozyme BGL1A in Escherichia coli [Nijikken 2007]
Purification in Phanerodontia chrysosporium: recombinant and wild-type beta-glucosidase [Kawai 2003]; recombinant His-tagged isozyme BGL1A from Escherichia coli by ammonium sulfate fractionation, hydrophobic interaction chromatography, and nickel affinity chromatography [Tsukada 2006]; recombinant His-tagged isozyme BGL1B from Escherichia coli by ammonium sulfate fractionation, hydrophobic interaction chromatography, and nickel affinity chromatography [Tsukada 2006]; recombinant His-tagged isozyme BGL1A from Escherichia coli by anion exchange and affinity chromatography, and gel filtration [Nijikken 2007]
Names used in Phanerodontia chrysosporium: Bgl [Kawai 2003]; BGL1A [Tsukada 2006, Tsukada 2008]; BGL1B [Tsukada 2006, Tsukada 2008]; the enzyme belongs to the glycosyl hydrolase family 1 [Tsukada 2006, Nijikken 2007]; the enzyme belongs to the glycoside hydrolase family 1 [Tsukada 2008]; beta-glucosidase 1 [Nijikken 2007]; BGL1 [Nijikken 2007]

Protein in Glycine max: studied in [Hsieh 2001, Chiou 2010]; GmICHG (Q08IT7) [Suzuki 2006]
Natural substrates and products in Glycine max: the enzyme is important in flavonoid-mediated interactions of legumes with microbes [Suzuki 2006]
Substrates and products in Glycine max: 4-methylumbelliferyl-beta-D-glucopyranoside + H2O -> 4-methylumbelliferol + beta-D-glucose [Hsieh 2001]; arbutin + H2O -> 4-hydroxyphenol + beta-D-glucose [Hsieh 2001]; daidzein 7'-O-(6''-O-beta-D-malonyl-beta-D-glucoside) + H2O -> daidzein + 6-O-malonyl-beta-D-glucopyranose [Hsieh 2001, Suzuki 2006]; daidzein 7-O-(6-O-malonyl-beta-D-glucoside) + H2O -> daidzein + 6-O-malonyl-beta-D-glucopyranose [Hsieh 2001, Suzuki 2006]; daidzein 7-O-beta-D-glucopyranoside + H2O -> daidzein + beta-D-glucose [Hsieh 2001, Suzuki 2006]; daidzein-7-O-glucosyl-6''-O-malonate + H2O -> daidzein + 6-O-malonyl-beta-D-glucopyranose [Hsieh 2001]; esculin + H2O -> beta-D-glucose + esculetin [Hsieh 2001]; genistein-7-O-glucoside + H2O -> genistein + beta-D-glucose [Hsieh 2001]; genistein-7-O-glucosyl-6''-O-malonate + H2O -> genistein + beta-D-glucose-6-O-malonate [Hsieh 2001]; o-nitrophenyl-beta-D-glucopyranoside + H2O -> o-nitrophenol + beta-D-glucose [Hsieh 2001]; p-nitrophenyl-alpha-D-galactopyranoside + H2O -> p-nitrophenol + alpha-D-galactose [Hsieh 2001]; p-nitrophenyl-alpha-D-mannopyranoside + H2O -> p-nitrophenol + alpha-D-mannose [Hsieh 2001]; p-nitrophenyl-beta-D-galactopyranoside + H2O -> p-nitrophenol + beta-D-galactose [Hsieh 2001]; p-nitrophenyl-beta-D-glucopyranoside + H2O -> p-nitrophenol + beta-D-glucose [Hsieh 2001]; salicin + H2O -> beta-D-glucose + salicyl alcohol [Hsieh 2001]; genistein 7-O-(6''-O-malonyl-beta-D-glucoside) + H2O -> genistein + 6-O-malonyl-beta-D-glucose (preferred substrate) [Suzuki 2006]; genistein 7-O-beta-D-glucoside + H2O -> genistein + beta-D-glucose (low activity) [Suzuki 2006]; enzyme possesses strict specificity toward glucosyl isoflavones but not malonylglucosidic conjugates of isoflavones of soybean [Chiou 2010]
Metals and ions in Glycine max: Al3+ (inhibits activity) [Chiou 2010]; Hg2+ (inhibits activity) [Chiou 2010]
Inhibitors (-) in Glycine max: Ag+ (1 mM, 65% inhibition, 10 mM, complete inhibition, 50% inhibition at 14 mM in the presence of 250 mM beta-mercaptoethanol) [Hsieh 2001]; beta-mercaptoethanol (1.1 M, 50% inhibition) [Hsieh 2001]; glucono-delta-lactone (IC50: 24 mM) [Hsieh 2001]; Hg2+ (1 mM, 38% inhibition, 10 mM, 77% inhibition) [Hsieh 2001]; Hg2+ (89% inhibition at 0.1 mM) [Suzuki 2006]; no or poor effects by 0.1 mM of Co2+, Cu2+, Mg2+, Mn2+, Ni2+, Zn2+, or EDTA [Suzuki 2006]; glucose [Chiou 2010]; glucuronic acid [Chiou 2010]; mannose [Chiou 2010]
IC50 in Glycine max: 24 mM for glucono-delta-lactone (IC50: 24 mM) [Hsieh 2001]
KM in Glycine max: 0.054 mM for genistein-7-O-glucosyl-6''-O-malonate (40°C, pH 5.0) [Hsieh 2001]; 0.091 mM for daidzein-7-O-glucoside (40°C, pH 5.0) [Hsieh 2001]; 0.12 mM for daidzein-7-O-glucosyl-6''-O-malonate (40°C, pH 5.0) [Hsieh 2001]; 0.23 mM for 4-methylumbelliferyl-beta-D-glucopyranoside (40°C, pH 5.0) [Hsieh 2001]; 0.33 mM for genistein-7-O-glucoside (40°C, pH 5.0) [Hsieh 2001]; 0.84 mM for p-nitrophenyl-alpha-D-galactopyranoside (40°C, pH 5.0) [Hsieh 2001]; 1.3 mM for p-nitrophenyl-beta-D-glucopyranoside (40°C, pH 5.0) [Hsieh 2001]; 1.4 mM for o-nitrophenyl-beta-D-glucopyranoside (40°C, pH 5.0) [Hsieh 2001]; 3.5 mM for Salicin (40°C, pH 5.0) [Hsieh 2001]; 6.1 mM for arbutin (40°C, pH 5.0) [Hsieh 2001]; 8.8 mM for esculin (40°C, pH 5.0) [Hsieh 2001]; 9.9 mM for p-nitrophenyl-alpha-D-mannopyranoside (40°C, pH 5.0) [Hsieh 2001]; 13 mM for p-nitrophenyl-beta-D-galactopyranoside (40°C, pH 5.0) [Hsieh 2001]; 0.019 mM for daidzein 7'-O-(6''-O-beta-D-malonyl-beta-D-glucoside) (pH 7.0, 30°C) [Suzuki 2006]; 0.025 mM for genistein 7-O-(6''-O-malonyl-beta-D-glucoside) (pH 7.0, 30°C) [Suzuki 2006]; 0.025 mM for daidzein 7'-O-beta-D-glucoside (pH 7.0, 30°C) [Suzuki 2006]; 0.032 mM for genistein 7-O-beta-D-glucoside (pH 7.0, 30°C) [Suzuki 2006]
kcat in Glycine max: 0.02 s-1 for esculin (40°C, pH 5.0) [Hsieh 2001]; 0.05 s-1 for 4-methylumbelliferyl-beta-D-glucopyranoside (40°C, pH 5.0) [Hsieh 2001]; 0.1 s-1 for p-nitrophenyl-alpha-D-mannopyranoside (40°C, pH 5.0) [Hsieh 2001]; 0.11 s-1 for p-nitrophenyl-beta-D-glucopyranoside (40°C, pH 5.0) [Hsieh 2001]; 0.15 s-1 for arbutin (40°C, pH 5.0) [Hsieh 2001]; 0.21 s-1 for Salicin (40°C, pH 5.0) [Hsieh 2001]; 0.49 s-1 for p-nitrophenyl-alpha-D-galactopyranoside (40°C, pH 5.0) [Hsieh 2001]; 0.93 s-1 for p-nitrophenyl-beta-D-galactopyranoside (40°C, pH 5.0) [Hsieh 2001]; 1.4 s-1 for o-nitrophenyl-beta-D-glucopyranoside (40°C, pH 5.0) [Hsieh 2001]; 3.07 s-1 for daidzein-7-O-glucoside (40°C, pH 5.0) [Hsieh 2001]; 4.34 s-1 for daidzein 7'-O-(6''-O-beta-D-malonyl-beta-D-glucoside) (40°C, pH 5.0) [Hsieh 2001]; 4.38 s-1 for genistein-7-O-glucosyl-6''-O-malonate (40°C, pH 5.0) [Hsieh 2001]; 4.45 s-1 for genistein-7-O-glucoside (40°C, pH 5.0) [Hsieh 2001]; 13 s-1 for genistein 7-O-beta-D-glucoside (pH 7.0, 30°C) [Suzuki 2006]; 22 s-1 for daidzein 7'-O-beta-D-glucoside (pH 7.0, 30°C) [Suzuki 2006]; 46 s-1 for daidzein 7'-O-(6''-O-beta-D-malonyl-beta-D-glucoside) (pH 7.0, 30°C) [Suzuki 2006]; 98 s-1 for genistein 7-O-(6''-O-malonyl-beta-D-glucoside) (pH 7.0, 30°C) [Suzuki 2006]
Specific activity in Glycine max: 1340 µmol/min/mg [Hsieh 2001]; 660 µmol/min/mg (purified native enzyme) [Suzuki 2006]
Localisation in Glycine max: cell wall (especially of root hairs) [Suzuki 2006]; intercellular space (of seedling roots) [Suzuki 2006]
Source tissue in Glycine max: root [Hsieh 2001, Suzuki 2006]; no activity in hypocotyl and cotyledons [Suzuki 2006]; root hair [Suzuki 2006]; seedling [Suzuki 2006]
Post-translational modification in Glycine max: glycoprotein [Suzuki 2006]
Subunits in Glycine max: dimer (2 * 80000, SDS-PAGE) [Hsieh 2001]; dimer (2 * 58000, SDS-PAGE) [Suzuki 2006]; monomer (1* 75000, SDS-PAGE) [Chiou 2010]
Molecular weight in Glycine max: 80000 Da (2 * 80000, SDS-PAGE) [Hsieh 2001]; 165000 Da (native-PAGE) [Hsieh 2001]; 58000 Da (2 * 58000, SDS-PAGE) [Suzuki 2006]; 100000 Da (gel filtration) [Suzuki 2006]; 75000 Da (SDS-PAGE) [Chiou 2010]
pH optimum in Glycine max: 6 (at 30°C) [Hsieh 2001]; 7 (assay at) [Suzuki 2006]; 4.5 [Chiou 2010]
Temperature optimum in Glycine max: 30 °C [Hsieh 2001]; 30 °C (assay at) [Suzuki 2006]; 45 °C [Chiou 2010]
pH stability in Glycine max: 4-6 (about 80% of the relative activity at 45°C is retained at both pH 4.0 and 5.0. 5% activity at pH 3.5) [Chiou 2010]
Thermal stability in Glycine max: 50 °C (13% loss of activity after 45 min) [Hsieh 2001]; 30-70 °C (under pH 4.5, the relative activity of beta-glucosidase at 30°C and 60°C is about 44% and 40%. After incubation at 70°C and pH 4.5 for 1 h, beta-glucosidase still retains about 85% of its original activity) [Chiou 2010]
Storage in Glycine max: -20°C, 10% glycerol, at least six months, no loss of activity [Hsieh 2001]
Cloning in Glycine max: DNA and amino acid sequence determination and anaylsis, expression analysis by semi-quantitative RT-PCR, stable expression of the 35S-GmICHG:GFP fusion gene in Arabidopsis thaliana T87 cells using an Agrobacterium tumefaciens GV3101(pMP90) transformation system, phylogenetic analysis [Suzuki 2006]
Purification in Glycine max: ammonium sulfate, DEAE-Sephadex, CM-Sephadex [Hsieh 2001]; native enzyme from roots, 4199fold by ammonium sulfate fractionation, anion and cation exchange chromatography, hydrophobic interaction chromatography, gel filtration, and heparin affinity chromatography, to homogeneity [Suzuki 2006]; using CM-sepharose chromatography [Chiou 2010]
Names used in Glycine max: ICHG [Hsieh 2001, Suzuki 2006]; isoflavone conjugate-hydrolyzing beta-glucosidase [Suzuki 2006]; GmICHGis a member of glycoside hydrolase family 1 [Suzuki 2006]; beta-glucosidase [Chiou 2010]

Protein in Schwanniomyces etchellsii: studied in [Pandey 1997, Wallecha 2003, Bhatia 2005]
Reaction and mechanism in Schwanniomyces etchellsii: celloheptaose + 6 H2O = 7 beta-D-glucose (the enzyme contains a His residue which is important for catalytic activity) [Bhatia 2005]
Natural substrates and products in Schwanniomyces etchellsii: 2-O-beta-D-glucopyranosyl-D-glucopyranose + H2O -> beta-D-glucose + D-glucose (sophorose) [Pandey 1997]; 4-O-beta-D-galactopyranosyl-D-glucose + H2O -> beta-D-galactose + D-glucose (lactose) [Pandey 1997]; 4-O-beta-D-glucopyranosyl-D-glucose + H2O <=> beta-D-glucose + D-glucose (cellobiose; product: additional product: cellotetraose as the product of transglycosylation) [Pandey 1997]; 6-O-beta-D-glucopyranosyl-D-glucose + H2O -> beta-D-glucose + D-glucose (low activity) [Pandey 1997]; 6-O-beta-D-glucopyranosyl-D-glucose + H2O -> beta-D-glucose + D-glucose (gentiobiose) [Pandey 1997]; beta-D-fructofuranosyl-alpha-D-glucopyranoside + H2O -> beta-D-fructofuranose + alpha-D-glucopyranose [Pandey 1997]
Substrates and products in Schwanniomyces etchellsii: (2-hydroxymethylphenyl)-beta-D-glucopyranoside + H2O -> 2-hydroxymethylphenol + beta-D-glucose (salicin) [Pandey 1997]; 4-nitrophenyl beta-D-galactoside + H2O -> 4-nitrophenol + beta-D-galactose (low activity) [Pandey 1997]; 4-nitrophenyl beta-D-glucopyranoside + H2O -> 4-nitrophenol + D-glucopyranose (temperature directed substrate specificity for aryl beta-1,4-linkage) [Pandey 1997]; 4-nitrophenyl beta-D-xylopyranoside + H2O -> 4-nitrophenol + beta-D-xylose [Pandey 1997]; cellobiose + H2O -> 2 beta-D-glucose [Pandey 1997, Wallecha 2003]; (R)-amygdalin + H2O -> beta-D-glucose + ? [Wallecha 2003]; gentiobiose + H2O -> 2 beta-D-glucose [Wallecha 2003]; hexyl-beta-D-glucoside + H2O -> hexanol + beta-D-glucose [Wallecha 2003]; laminaribiose + H2O -> 2 beta-D-glucose [Wallecha 2003]; methyl-beta-D-glucoside + H2O -> methanol + beta-D-glucose [Wallecha 2003]; octyl-beta-D-glucoside + H2O -> octanol + beta-D-glucose [Wallecha 2003]; p-nitrophenyl-beta-D-glucopyranoside + H2O -> p-nitrophenol + beta-D-glucose (substrate specificity in descending order, arylglucosides, alkylglucosides and disaccharides) [Wallecha 2003]; p-nitrophenyl-beta-D-xylopyranoside + H2O -> p-nitrophenol + beta-D-xylose [Wallecha 2003]; phenyl-beta-D-glucopyranoside + H2O -> phenol + beta-D-glucose [Wallecha 2003]; salicin + H2O -> saligenin + D-glucose [Wallecha 2003]; 4-nitrophenyl beta-D-glucoside + H2O -> 4-nitrophenol + beta-D-glucose [Bhatia 2005]; amygdalin + H2O -> ? [Bhatia 2005]; the enzyme shows broad substrate specificity hydrolyzing beta-linked gluco-disaccharides and oligosaccharides, and transglycosylation activity forming beta-linked di- and oligosaccharides [Bhatia 2005]; salicin + H2O -> ? [Bhatia 2005]; sophorose + H2O -> 2 D-glucose [Bhatia 2005]
Activators (+) in Schwanniomyces etchellsii: 1-propanol (10% stimulation at 4%, inhibition above) [Wallecha 2003]; methanol (15% stimulation at 4%, inhibition above) [Wallecha 2003]
Inhibitors (-) in Schwanniomyces etchellsii: beta-D-glucose (non-competitive inhibition, Ki: 300 mM) [Pandey 1997]; 1-propanol (inhibition above 4%) [Wallecha 2003]; beta-D-glucose [Wallecha 2003]; cellobiose (substrate inhibition above 100 mM) [Wallecha 2003]; Cu2+ (1 mM, 70% inhibition) [Wallecha 2003]; D-glucose [Wallecha 2003]; Fe2+ (1 mM, 40% inhibition) [Wallecha 2003]; gluconolactone [Wallecha 2003]; glucose [Wallecha 2003]; Hg2+ (1 mM, complete inhibition, 73% reversion by addition of 10 mM dithiothreitol) [Wallecha 2003]; methanol (inhibition above 4%) [Wallecha 2003]; p-chloromercuribenzoate (1 mM, complete inhibition) [Wallecha 2003]; p-nitrophenyl-beta-D-glucopyranoside (substrate inhibition above 5 mM) [Wallecha 2003]; sodium dodecylsulfate (1 mM, complete inactivation) [Wallecha 2003]; diethyldicarbonate (binds to the active site, 4-nitrophenyl beta-D-glucoside partially protects against inactivation) [Bhatia 2005]
Ki in Schwanniomyces etchellsii: 0.038 mM for gluconolactone (50°C, pH 6.0) [Wallecha 2003]; 0.12 mM for gluconolactone (50°C, pH 6.0) [Wallecha 2003]; 2-5 mM for beta-D-glucose (50°C, pH 6.0) [Wallecha 2003]; 12 mM for beta-D-glucose (50°C, pH 6.0) [Wallecha 2003]
KM in Schwanniomyces etchellsii: 0.88 mM for 4-nitrophenyl-beta-D-glucopyranoside [Pandey 1997]; 200 mM for cellobiose [Pandey 1997]; 0.33 mM for p-nitrophenyl-beta-D-glucopyranoside (50°C, pH 6.0) [Wallecha 2003]; 24 mM for cellobiose (50°C, pH 6.0) [Wallecha 2003]
kcat in Schwanniomyces etchellsii: 141 s-1 for p-nitrophenyl-beta-D-glucopyranoside (50°C, pH 6.0) [Wallecha 2003]; 170 s-1 for p-nitrophenyl-beta-D-glucopyranoside (50°C, pH 6.0) [Wallecha 2003]; 233 s-1 for cellobiose (50°C, pH 6.0) [Wallecha 2003]
Specific activity in Schwanniomyces etchellsii: 0.09 µmol/min/mg [Pandey 1997]; 13.6 µmol/min/mg [Wallecha 2003]; 35 µmol/min/mg [Wallecha 2003]; 0.77 µmol/min/mg (purified recombinant enzyme, substrate sophorose) [Bhatia 2005]
Post-translational modification in Schwanniomyces etchellsii: glycoprotein (glycosylation irrelevant for enzyme activity) [Pandey 1997]
Subunits in Schwanniomyces etchellsii: tetramer (4 * 50000, SDS-PAGE) [Pandey 1997]; dimer (2 * 102000, SDS-PAGE) [Wallecha 2003]; tetramer (4 * 90000, SDS-PAGE) [Wallecha 2003]; dimer (2 * 83000, recombinant enzyme) [Bhatia 2005]
Molecular weight in Schwanniomyces etchellsii: 50000 Da (4 * 50000, SDS-PAGE) [Pandey 1997]; 200000 Da (native PAGE) [Pandey 1997]; 90000 Da (4 * 90000, SDS-PAGE) [Wallecha 2003]; 102000 Da (2 * 102000, SDS-PAGE) [Wallecha 2003]; 186000 Da (gel filtration) [Wallecha 2003]; 340000 Da (gel filtration) [Wallecha 2003]; 83000 Da (2 * 83000, recombinant enzyme) [Bhatia 2005]; 176000 Da (recombinant enzyme) [Bhatia 2005]
pH optimum in Schwanniomyces etchellsii: 6.5 (for 4-nitrophenyl-beta-D-glucopyranoside) [Pandey 1997]; 7 (for cellobiose) [Pandey 1997]; 6 [Wallecha 2003]
Temperature optimum in Schwanniomyces etchellsii: 50 °C [Pandey 1997, Wallecha 2003]
pH stability in Schwanniomyces etchellsii: 3-9 (40% loss of activity after 24 h at 0°C and pH 3.0, approx. 20% loss of activity after 24 h at 0°C and pH 4.0-9.0) [Wallecha 2003]; 3-9 (40% loss of activity after 24 h at 0°C and pH 3.0, approx. 205 loss of activity after 24 h at 0°C and pH 4.0-9.0) [Wallecha 2003]
Thermal stability in Schwanniomyces etchellsii: 55 °C (rapid inactivation above) [Pandey 1997]; 40 °C (no loss of activity after 8 h) [Wallecha 2003]; 45 °C (50% loss of activity after 3.4 h) [Wallecha 2003]; 45 °C (50% loss of activity after 3.5 h) [Wallecha 2003]; 50 °C (50% loss of activity after 15 min) [Wallecha 2003]; 50 °C (50% loss of activity after 14 min) [Wallecha 2003]; the enzyme is thermotolerant [Bhatia 2005]
Storage in Schwanniomyces etchellsii: 4°C, 50 mM phosphate buffer, no loss of activity [Wallecha 2003]
Cloning in Schwanniomyces etchellsii: expression in Escherichia coli [Pandey 1997]; expression in Escherichia coli strain JM109 [Bhatia 2005]
Purification in Schwanniomyces etchellsii: to homogeneity, recombinant enzyme [Pandey 1997]; ammonium sulfate, DEAE-Sepharose, hydroxyapatite [Wallecha 2003]; recombinant enzyme from Escherichia coli strain JM109 [Bhatia 2005]
Application in Schwanniomyces etchellsii: synthesis (synthesis of glycoconjugates and oligosaccharides) [Pandey 1997]; biotechnology (the enzyme might be useful as biocatalyst in the synthesis of glyco-conjugates, overview) [Bhatia 2005]
Names used in Schwanniomyces etchellsii: BglI [Wallecha 2003]; BglII [Wallecha 2003]; beta-glucosidase II [Bhatia 2005]; the enzyme belongs to the glycosyl hydrolase family 3 [Bhatia 2005]

Protein in Sorghum bicolor: isozyme Dhr1 [Verdoucq 2004]; studied in [Cicek 2000, Verdoucq 2003]
Reaction and mechanism in Sorghum bicolor: celloheptaose + 6 H2O = 7 beta-D-glucose (structural basis for substrate specificity, residues N259, F261, and S462 are important, substrate binding mode and structure) [Verdoucq 2004]
Natural substrates and products in Sorghum bicolor: dhurrin + H2O -> 4-hydroxy-(S)-mandelonitrile + beta-D-glucose (i.e. 4-hydroxy-(S)-mandelonitrile-beta-D-glucoside, Dhr1 is strictly specific for this substrate) [Verdoucq 2004]
Substrates and products in Sorghum bicolor: 2-nitrophenyl beta-D-glucopyranoside + H2O -> 2-nitrophenol + beta-D-glucose [Cicek 2000, Verdoucq 2003]; 4-nitrophenyl beta-D-glucopyranoside + H2O -> 4-nitrophenol + beta-D-glucose [Cicek 2000]; dhurrin + H2O -> (2S)-hydroxy(4-hydroxyphenyl)ethanenitrile + beta-D-glucose [Cicek 2000, Verdoucq 2003]
Inhibitors (-) in Sorghum bicolor: cyclic glucotetrazole (mimics the 4H3 transition state intermediate) [Verdoucq 2004]
KM in Sorghum bicolor: 0.04 mM for Dhurrin (pH 5.8, 37°C, mutant Chim23 (chimeric construct: parental Sorghum Dhr1 with exchanged domain 492-508 of Zea mays)) [Cicek 2000]; 0.05 mM for Dhurrin (pH 5.8, 37°C, wild-type) [Cicek 2000]; 0.09 mM for Dhurrin (pH 5.8, 37°C, mutant Chim21 (chimeric construct: parental Zea mays Glu1 with exchanged domain 466-473 of Sorghum Dhr1)) [Cicek 2000]; 0.1 mM for Dhurrin (pH 5.8, 37°C, mutant Chim16 (chimeric construct: parental Zea mays Glu1 with exchanged domain 466-495 of Sorghum Dhr1)) [Cicek 2000]; 0.12 mM for Dhurrin (pH 5.8, 37°C, mutant Chim39 (chimeric construct: parental Sorghum Dhr1 with exchanged domain 466-492 of Zea mays)) [Cicek 2000]; 0.15 mM for Dhurrin (pH 5.8, 37°C, mutant Chim17 (chimeric construct: parental Sorghum Dhr1 with exchanged domain 462-508 of Zea mays)) [Cicek 2000]; 0.18 mM for Dhurrin (pH 5.8, 37°C, mutant Chim22 (chimeric construct: parental Zea mays Glu1 with exchanged domain 481-490 of Sorghum Dhr1)) [Cicek 2000]; 0.35 mM for 4-nitrophenyl beta-D-glucopyranoside (pH 5.8, 25°C, mutant Chim15 (chimeric construct: parental Zea mays Glu1 with exchanged domain 496-518 of Sorghum Dhr1)) [Cicek 2000]; 0.35 mM for 4-nitrophenyl beta-D-glucopyranoside (pH 5.8, 25°C, mutant Chim22 (chimeric construct: parental Zea mays Glu1 with exchanged domain 481-490 of Sorghum Dhr1)) [Cicek 2000]; 0.36 mM for Dhurrin (pH 5.8, 37°C, mutant Chim2 (chimeric construct: parental Zea mays Glu1 with exchanged domain 466-518 of Sorghum Dhr1)) [Cicek 2000]; 0.36 mM for 4-nitrophenyl beta-D-glucopyranoside (pH 5.8, 25°C, mutant Chim21 (chimeric construct: parental Zea mays Glu1 with exchanged domain 466-473 of Sorghum Dhr1)) [Cicek 2000]; 0.39 mM for 4-nitrophenyl beta-D-glucopyranoside (pH 5.8, 25°C, mutant Chim2 (chimeric construct: parental Zea mays Glu1 with exchanged domain 466-518 of Sorghum Dhr1)) [Cicek 2000]; 0.42 mM for 4-nitrophenyl beta-D-glucopyranoside (pH 5.8, 25°C, mutant Chim16 (chimeric construct: parental Zea mays Glu1 with exchanged domain 466-495 of Sorghum Dhr1)) [Cicek 2000]; 0.51 mM for Dhurrin (pH 5.8, 37°C, mutant Chim15 (chimeric construct: parental Zea mays Glu1 with exchanged domain 496-518 of Sorghum Dhr1)) [Cicek 2000]; 1.02 mM for 2-nitrophenyl beta-D-glucopyranoside (pH 5.8, 25°C, mutant Chim22 (chimeric construct: parental Zea mays Glu1 with exchanged domain 481-490 of Sorghum Dhr1)) [Cicek 2000]; 1.23 mM for 2-nitrophenyl beta-D-glucopyranoside (pH 5.8, 25°C, mutant Chim16 (chimeric construct: parental Zea mays Glu1 with exchanged domain 466-495 of Sorghum Dhr1)) [Cicek 2000]
KM in Sorghum bicolor: 1.36 mM for 2-nitrophenyl beta-D-glucopyranoside (pH 5.8, 25°C, mutant Chim2 (chimeric construct: parental Zea mays Glu1 with exchanged domain 466-518 of Sorghum Dhr1)) [Cicek 2000]; 1.39 mM for 2-nitrophenyl beta-D-glucopyranoside (pH 5.8, 25°C, mutant Chim15 (chimeric construct: parental Zea mays Glu1 with exchanged domain 496-518 of Sorghum Dhr1)) [Cicek 2000]; 1.4 mM for 2-nitrophenyl beta-D-glucopyranoside (pH 5.8, 25°C, mutant Chim21 (chimeric construct: parental Zea mays Glu1 with exchanged domain 466-473 of Sorghum Dhr1)) [Cicek 2000]; 0.06 mM for Dhurrin (pH 5.8, 37°C, mutant A375P) [Verdoucq 2003]; 0.061 mM for Dhurrin (pH 5.8, 37°C, wild-type) [Verdoucq 2003]; 0.065 mM for Dhurrin (pH 5.8, 37°C, mutant V196F/L203F) [Verdoucq 2003]; 0.127 mM for Dhurrin (pH 5.8, 37°C, mutant F469Y) [Verdoucq 2003]; 2.72 mM for 2-nitrophenyl beta-D-glucopyranoside (pH 5.8, 37°C, mutant A375P) [Verdoucq 2003]; 2.81 mM for 2-nitrophenyl beta-D-glucopyranoside (pH 5.8, 37°C, mutant V196F/L203F) [Verdoucq 2003]; 3.83 mM for 2-nitrophenyl beta-D-glucopyranoside (pH 5.8, 37°C, wild-type) [Verdoucq 2003]; 5.51 mM for 2-nitrophenyl beta-D-glucopyranoside (pH 5.8, 37°C, mutant F469Y) [Verdoucq 2003]

References:
[Pandey 1997] Pandey, M.; Mishra, S. Expression and characterization of Pichia etchellsii beta-glucosidase in Escherichia coli (1997), Gene, 190, 45-51.
[Wallecha 2003] Wallecha, A.; Mishra, S. Purification and characterization of two beta-glucosidases from a thermo-tolerant yeast Pichia etchellsii (2003), Biochim. Biophys. Acta, 1649, 74-84.
[Kawai 2003] Kawai, R.; Yoshida, M.; Tani, T.; Igarashi, K.; Ohira, T.; Nagasawa, H.; Samejima, M. Production and characterization of recombinant Phanerochaete chrysosporium beta-glucosidase in the methylotrophic yeast Pichia pastoris (2003), Biosci. Biotechnol. Biochem., 67, 1-7.
[Hsieh 2001] Hsieh, M.C.; Graham, T.L. Partial purification and characterization of a soybean beta-glucosidase with high specific activity towards isoflavone conjugates (2001), Phytochemistry, 58, 995-1005.
[Bhatia 2005] Bhatia, Y.; Mishra, S.; Bisaria, V.S. Purification and characterization of recombinant Escherichia coli-expressed Pichia etchellsii beta-glucosidase II with high hydrolytic activity on sophorose (2005), Appl. Microbiol. Biotechnol., 66, 527-535.
[Verdoucq 2004] Verdoucq, L.; Moriniere, J.; Bevan, D.R.; Esen, A.; Vasella, A.; Henrissat, B.; Czjze, M. Structural determinants of substrate specificity in family 1 beta-glucosidases: novel insights from the crystal structure of sorghum dhurrinase-1, a plant beta-glucosidase with strict specificity, in complex with its natural substrate (2004), J. Biol. Chem., 279, 31796-31803.
[Tsukada 2006] Tsukada, T.; Igarashi, K.; Yoshida, M.; Samejima, M. Molecular cloning and characterization of two intracellular beta-glucosidases belonging to glycoside hydrolase family 1 from the basidiomycete Phanerochaete chrysosporium (2006), Appl. Microbiol. Biotechnol., 73, 807-814.
[Tsukada 2008] Tsukada, T.; Igarashi, K.; Fushinobu, S.; Samejima, M. Role of subsite +1 residues in pH dependence and catalytic activity of the glycoside hydrolase family 1 beta-glucosidase BGL1A from the basidiomycete Phanerochaete chrysosporium (2008), Biotechnol. Bioeng., 99, 1295-1302.
[Nijikken 2007] Nijikken, Y.; Tsukada, T.; Igarashi, K.; Samejima, M.; Wakagi, T.; Shoun, H.; Fushinobu, S. Crystal structure of intracellular family 1 beta-glucosidase BGL1A from the basidiomycete Phanerochaete chrysosporium (2007), FEBS Lett., 581, 1514-1520.
[Suzuki 2006] Suzuki, H.; Takahashi, S.; Watanabe, R.; Fukushima, Y.; Fujita, N.; Noguchi, A.; Yokoyama, R.; Nishitani, K.; Nishino, T.; Nakayama, T. An isoflavone conjugate-hydrolyzing beta-glucosidase from the roots of soybean (Glycine max) seedlings: purification, gene cloning, phylogenetics, and cellular localization (2006), J. Biol. Chem., 281, 30251-30259.
[Chiou 2010] Chiou, T.Y.; Lin, Y.H.; Su, N.W.; Lee, M.H. Beta-glucosidase isolated from soybean okara shows specificity toward glucosyl isoflavones (2010), J. Agric. Food Chem., 58, 8872-8878.
[Cicek 2000] Cicek, M.; Blanchard, D.; Bevan, D.R.; Esen, A. The aglycone specificity-determining sites are different in 2, 4-dihydroxy-7-methoxy-1,4-benzoxazin-3-one (DIMBOA)-glucosidase (Maize beta -glucosidase) and dhurrinase (Sorghum beta -glucosidase) (2000), J. Biol. Chem., 275, 20002-20011.
[Verdoucq 2003] Verdoucq, L.; Czjzek, M.; Moriniere, J.; Bevan, D.R.; Esen, A. Mutational and structural analysis of aglycone specificity in maize and sorghum beta-glucosidases (2003), J. Biol. Chem., 278, 25055-25062.
[Shrestha 2015] Shrestha, P.; Ibanez, A.B.; Bauer, S.; Glassman, S.I.; Szaro, T.M.; Bruns, T.D.; Taylor, J,W. Fungi isolated from Miscanthus and sugarcane: biomass conversion, fungal enzymes, and hydrolysis of plant cell wall polymers (2015), Biotechnol. Biofuels, 8, 38.